Compound: N-Nitrosomethanamine
KEGG compound C19568

[Properties]
Formula: CH4N2O
Exact mass: 60.0324
Mol weight: 60.06

[Reactions]
4-Hydroxy-4-(methylnitrosoamino)-1-(3-pyridinyl)-1-butanone <=> 4-Oxo-1-(3-pyridyl)-1-butanone + N-Nitrosomethanamine (R09433)
1-(Methylnitrosoamino)-4-(3-pyridinyl)-1,4-butanediol <=> 5-(3-Pyridyl)-2-hydroxytetrahydrofuran + N-Nitrosomethanamine (R09434)

[Pathways]
Metabolism of xenobiotics by cytochrome P450 (map00980)
Chemical carcinogenesis - DNA adducts (map05204)

[Networks]
DNA adduct formation (cancer) (nt06250)

[Cross-references]
CAS: 64768-29-2
PubChem: 124490240
